Alpha-ribazole biosynthesis in Chloroflexus aggregans (strain MD-66 / DSM 9485)

Class: Nucleoside biosynthesis

Sub-pathway: alpha-ribazole from 5,6-dimethylbenzimidazole
Step 1 of 2: Nicotinate-nucleotide--dimethylbenzimidazole phosphoribosyltransferase, gene cobT (Cagg_1277), UniProt B8G806, EC 2.4.2.21
  5,6-dimethylbenzimidazole + nicotinate beta-D-ribonucleotide = alpha-ribazole 5'-phosphate + nicotinate + H(+) [RHEA:11196]
  Function: Catalyzes the synthesis of alpha-ribazole-5'-phosphate from nicotinate mononucleotide (NAMN) and 5,6-dimethylbenzimidazole (DMB).
  Evidence for the pathway: by sequence model
